AMP biosynthesis via salvage pathway in Mannheimia succiniciproducens (strain KCTC 0769BP / MBEL55E)

Class: Purine metabolism

Sub-pathway: AMP from ADP
Step 1 of 1: Adenylate kinase, gene adk (MS0796), UniProt Q65UF7, EC 2.7.4.3
  AMP + ATP = 2 ADP [RHEA:12973]
  Location: Cytoplasm
  Function: Catalyzes the reversible transfer of the terminal phosphate group between ATP and AMP. Plays an important role in cellular energy homeostasis and in adenine nucleotide metabolism.
  Evidence for the pathway: by sequence model

Sub-pathway: AMP from adenine
Step 1 of 1: Adenine phosphoribosyltransferase, gene apt (MS0870), UniProt Q65U83, EC 2.4.2.7
  AMP + diphosphate = 5-phospho-alpha-D-ribose 1-diphosphate + adenine [RHEA:16609]
  Location: Cytoplasm
  Evidence for the pathway: by sequence model
